syndecan 3
KEGG ortholog K16337
Symbol: SDC3

Pathways:
- Cell adhesion molecules (map04514)
- Cytoskeleton in muscle cells (map04820)

Diseases:
- Genetic obesity (H02106)

Functional classification:
- KEGG Orthology (KO) > Brite Hierarchies > Protein families: signaling and cellular processes > Proteoglycans
- Proteoglycans > Cell surface proteoglycans > Syndecan family (transmembrane HSPG)

Genes in model organisms:
- Homo sapiens (human): SDC3
- Mus musculus (house mouse): Sdc3
- Rattus norvegicus (rat): Sdc3
- Danio rerio (zebrafish): sdc3

References:
- Berndt C et al. Cloning and characterization of human syndecan-3. J Cell Biochem 82:246-59 (2001) PMID:11527150
